Reaction: S-Adenosyl-L-methionine + Guanidinoacetate <-> S-Adenosyl-L-homocysteine + Creatine (SABIO-RK)

Rattus norvegicus: guanidinoacetate N-methyltransferase (EC 2.1.1.2), Gamt (P10868). Source: Rat Guanidinoacetate Methyltransferase- Effect of Site-Directed Alteration of an Aspartic Acid Residue that is conserved across most Mammalian S-Adenosylmethionine-dependent Methyltransferases (PMID 8119887).
  S-Adenosyl-L-methionine + Guanidinoacetate => Creatine + S-Adenosyl-L-homocysteine; rate law Michaelis-Menten; recombinant; pH 8, 30 °C; concentration(S-Adenosyl-L-methionine) 1e-05 to 5e-05 M, concentration(Guanidinoacetate) 0.001 M, concentration(unknown compound) 8e-08 M, Km(S-Adenosyl-L-methionine) 6.76e-06 ± 5.9e-07 M, kcat 0.081 ± 0.0035 s^-1
  Guanidinoacetate + S-Adenosyl-L-methionine => S-Adenosyl-L-homocysteine + Creatine; kcat 0.07217 ± 0.002667 s^-1, concentration(Enzyme) 8e-08 M, concentration(Guanidinoacetate) 0.001 M, concentration(S-Adenosyl-L-methionine) 1e-05 to 5e-05 M, Km(S-Adenosyl-L-methionine) 4.93e-06 ± 7.3e-07 M
  Guanidinoacetate + S-Adenosyl-L-methionine => Creatine + S-Adenosyl-L-homocysteine; concentration(Enzyme) 8e-08 M, concentration(S-Adenosyl-L-methionine) 1e-05 to 5e-05 M, kcat 0.04517 ± 0.0006667 s^-1, concentration(Guanidinoacetate) 0.001 M, Km(S-Adenosyl-L-methionine) 5.94e-06 ± 2.6e-07 M
  S-Adenosyl-L-methionine + Guanidinoacetate => Creatine + S-Adenosyl-L-homocysteine; Km(S-Adenosyl-L-methionine) 4.59e-06 ± 3.1e-07 M, kcat 0.06533 ± 0.001333 s^-1, concentration(Guanidinoacetate) 0.001 M, concentration(S-Adenosyl-L-methionine) 1e-05 to 5e-05 M, concentration(Enzyme) 8e-08 M
  Guanidinoacetate + S-Adenosyl-L-methionine => Creatine + S-Adenosyl-L-homocysteine; concentration(Enzyme) 8e-08 M, Km(S-Adenosyl-L-methionine) 0.0011 ± 0.00011 M, kcat 0.028 ± 0.0008333 s^-1, concentration(Guanidinoacetate) 0.001 M, concentration(S-Adenosyl-L-methionine) 1e-05 to 5e-05 M
  S-Adenosyl-L-methionine + Guanidinoacetate => Creatine + S-Adenosyl-L-homocysteine; concentration(Enzyme) 8e-08 M, Km(S-Adenosyl-L-methionine) 0.00571 ± 0.00069 M, kcat 0.0006667 ± 3.333e-05 s^-1, concentration(Guanidinoacetate) 0.001 M, concentration(S-Adenosyl-L-methionine) 1e-05 to 5e-05 M
  Guanidinoacetate + S-Adenosyl-L-methionine => S-Adenosyl-L-homocysteine + Creatine; concentration(Guanidinoacetate) 0.001 M, Km(S-Adenosyl-L-methionine) 5.41e-06 ± 2.1e-07 M, concentration(Enzyme) 8e-08 M, concentration(S-Adenosyl-L-methionine) 1e-05 to 5e-05 M, kcat 0.059 ± 0.0006667 s^-1
  Guanidinoacetate + S-Adenosyl-L-methionine => S-Adenosyl-L-homocysteine + Creatine; kcat 0.0955 ± 0.001 s^-1, concentration(Enzyme) 8e-08 M, Km(S-Adenosyl-L-methionine) 6.47e-06 ± 1.7e-07 M, concentration(S-Adenosyl-L-methionine) 1e-05 to 5e-05 M, concentration(Guanidinoacetate) 0.001 M
  Guanidinoacetate + S-Adenosyl-L-methionine => Creatine + S-Adenosyl-L-homocysteine; rate law Michaelis-Menten; recombinant; pH 8, 30 °C; kcat 0.081 ± 0.0035 s^-1, concentration(S-Adenosyl-L-methionine) 1e-05 M, concentration(Guanidinoacetate) 1.5e-05 to 0.0001 M, concentration(unknown compound) 8e-08 M, Km(Guanidinoacetate) 2.514e-05 ± 2.32e-06 M
  S-Adenosyl-L-methionine + Guanidinoacetate => S-Adenosyl-L-homocysteine + Creatine; concentration(S-Adenosyl-L-methionine) 1e-05 M, Km(Guanidinoacetate) 2.906e-05 ± 1.3e-06 M, concentration(Enzyme) 8e-08 M, concentration(Guanidinoacetate) 1.5e-05 to 0.0001 M, kcat 0.07217 ± 0.002667 s^-1
  Guanidinoacetate + S-Adenosyl-L-methionine => Creatine + S-Adenosyl-L-homocysteine; kcat 0.04517 ± 0.0006667 s^-1, concentration(Guanidinoacetate) 1.5e-05 to 0.0001 M, concentration(Enzyme) 8e-08 M, Km(Guanidinoacetate) 1.472e-05 ± 5e-07 M, concentration(S-Adenosyl-L-methionine) 1e-05 M
  Guanidinoacetate + S-Adenosyl-L-methionine => S-Adenosyl-L-homocysteine + Creatine; Km(Guanidinoacetate) 1.258e-05 ± 1.96e-06 M, concentration(Enzyme) 8e-08 M, kcat 0.06533 ± 0.001333 s^-1, concentration(Guanidinoacetate) 1.5e-05 to 0.0001 M, concentration(S-Adenosyl-L-methionine) 1e-05 M
  S-Adenosyl-L-methionine + Guanidinoacetate => S-Adenosyl-L-homocysteine + Creatine; concentration(Guanidinoacetate) 1.5e-05 to 0.0001 M, Km(Guanidinoacetate) 0.00194 ± 0.00016 M, concentration(Enzyme) 8e-08 M, kcat 0.028 ± 0.0008333 s^-1, concentration(S-Adenosyl-L-methionine) 1e-05 M
  S-Adenosyl-L-methionine + Guanidinoacetate => Creatine + S-Adenosyl-L-homocysteine; concentration(Enzyme) 8e-08 M, Km(Guanidinoacetate) 0.00122 ± 0.00011 M, concentration(Guanidinoacetate) 1.5e-05 to 0.0001 M, kcat 0.0006667 ± 3.333e-05 s^-1, concentration(S-Adenosyl-L-methionine) 1e-05 M
  Guanidinoacetate + S-Adenosyl-L-methionine => S-Adenosyl-L-homocysteine + Creatine; Km(Guanidinoacetate) 1.073e-05 ± 1.17e-06 M, concentration(S-Adenosyl-L-methionine) 1e-05 M, concentration(Enzyme) 8e-08 M, concentration(Guanidinoacetate) 1.5e-05 to 0.0001 M, kcat 0.059 ± 0.0006667 s^-1
  S-Adenosyl-L-methionine + Guanidinoacetate => S-Adenosyl-L-homocysteine + Creatine; Km(Guanidinoacetate) 6.123e-05 ± 3.9e-07 M, concentration(Enzyme) 8e-08 M, concentration(Guanidinoacetate) 1.5e-05 to 0.0001 M, concentration(S-Adenosyl-L-methionine) 1e-05 M, kcat 0.0955 ± 0.001 s^-1
  S-Adenosyl-L-methionine + Guanidinoacetate => Creatine + S-Adenosyl-L-homocysteine; rate law Sequential ordered Bi Bi; recombinant; pH 8, 30 °C; Km(S-Adenosyl-L-methionine) 6.57e-06 ± 7.4e-07 M, concentration(S-Adenosyl-L-methionine) 1e-05 to 5e-05 M, Km(Guanidinoacetate) 1.14e-05 ± 1.71e-06 M, concentration(unknown compound) 8e-08 M, kcat 0.081 ± 0.0035 s^-1, Ki(S-Adenosyl-L-methionine) 0.0001351 ± 1.68e-05 M, concentration(Guanidinoacetate) 1.5e-05 to 0.0001 M
  S-Adenosyl-L-methionine + Guanidinoacetate => S-Adenosyl-L-homocysteine + Creatine; rate law Competitive product inhibition; recombinant; pH 8, 30 °C; concentration(S-Adenosyl-L-methionine) 1e-05 to 1.5e-05 M, Km(S-Adenosyl-L-methionine) 6.57e-06 ± 7.4e-07 M, Ki(S-Adenosyl-L-homocysteine) 6e-07 ± 5e-08 M, concentration(unknown compound) 8e-08 M, concentration(Guanidinoacetate) 0.001 M, kcat 0.081 ± 0.0035 s^-1
  Guanidinoacetate + S-Adenosyl-L-methionine => Creatine + S-Adenosyl-L-homocysteine; inhibited by Sinefungin; rate law Competitive inhibition; recombinant; pH 8, 30 °C; concentration(unknown compound) 8e-08 M, Ki(Sinefungin) 3.52e-06 ± 1.7e-07 M, concentration(S-Adenosyl-L-methionine) 1e-05 to 1.5e-05 M, kcat 0.081 ± 0.0035 s^-1, Km(S-Adenosyl-L-methionine) 6.57e-06 ± 7.4e-07 M, concentration(Guanidinoacetate) 0.001 M